Enolase (gene ENO, UniProt Q4L4K7, HMDBP13123); also called 2-phospho-D-glycerate hydro-lyase, 2-phosphoglycerate dehydratase

Organism: Staphylococcus haemolyticus JCSC1435
EC: 4.2.1.11
Specific function: Catalyzes the reversible conversion of 2-phosphoglycerate into phosphoenolpyruvate. It is essential for the degradation of carbohydrates via glycolysis.
Domains: Enolase_C (PF00113), Enolase_N (PF03952)

Pathways:
Biosynthesis of amino acids (map01230); Biosynthesis of secondary metabolites (map01110); Carbon metabolism (map01200); glycolysis; Glycolysis / Gluconeogenesis (map00010); Methane metabolism (map00680); Microbial metabolism in diverse environments (map01120); RNA degradation (map03018)

Gene Ontology:
Biological process: glycolysis
Cellular component: cell surface; extracellular region; phosphopyruvate hydratase complex
Molecular function: phosphopyruvate hydratase activity; magnesium ion binding

References:
PMID 16237012